SH3GL3 (SH3-domain GRB2-like 3)
Signalling relations curated in SPIKE. Organism: Homo sapiens.

- Interacts with: SYN1 (IP) [PMID 16713569]; SNRPN (IP) [PMID 16169070, 16713569]; FASLG [PMID 19807924]; SH3GL2 (Y2H) [PMID 16115810, 17145710]; RPL35A (IP) [PMID 16169070, 16713569]; RER1 (IP) [PMID 16169070, 16713569]; TERF1 (IP) [PMID 16169070, 16713569]; BIN1 (IP) [PMID 16713569]; WDR33 (IP) [PMID 16169070, 16713569]; SH3GL3 (Y2H) [PMID 16115810]; SH3GL3 (Y2H) [PMID 16115810]; CD101 (IP) [PMID 16169070, 16713569]; SH3KBP1 (IP) [PMID 11894096, 16713569]; SYNJ1 (IP) [PMID 16713569]; WASL [PMID 12477732]; SNURF (Y2H) [PMID 16169070]; C11orf68 (Y2H) [PMID 16169070, 17145710]; CALCOCO1 (IP) [PMID 16169070, 16713569]; DPYSL4 (IP) [PMID 16169070, 16713569]; ARHGDIA (IP) [PMID 16169070, 16713569]; QTRT1 (IP) [PMID 16169070, 16713569]; DPPA4 (IP) [PMID 16169070, 16713569]; NDUFB9 (IP) [PMID 16169070, 16713569]; SNX25 (Y2H) [PMID 16169070]; EGFL6 (IP) [PMID 16169070, 16713569]
- Interacts with: EMD (IP) [PMID 16169070, 16713569]; AMPH (IP) [PMID 16713569]; TLE5 (IP) [PMID 16169070, 16713569]; SNX24 (IP) [PMID 16169070, 16713569]; ALK (Y2H) [PMID 17145710]; CBL (IP) [PMID 16713569]; PDCD6IP (IP) [PMID 16713569]; KRT9 (Y2H) [PMID 17145710]; CRIP1 (IP) [PMID 16713569]; TOE1 (IP) [PMID 16169070, 16713569]; GABBR2 (IP) [PMID 16169070, 16713569]; VIM (IP) [PMID 15383276, 16713569]; CRIP2 (Y2H) [PMID 16169070]; HTT (IP) [PMID 15383276, 16713569]; SH3GL1 (IP) [PMID 16115810, 16169070, 16713569]; DNM1 (IP) [PMID 12477732, 16713569]; ATXN2 (IP) [PMID 16115810, 16713569]